Reaction: ATP + D-Fructose 6-phosphate <-> ADP + beta-D-Fructose 2,6-bisphosphate (SABIO-RK)
MetaNetX Reaction: MNXR124534

Blastocladiella emersonii: 6-phosphofructo-2-kinase (EC 2.7.1.105). Source: Fructose 2,6-bisphosphate and carbohydrate metabolism during the life cycle of the aquatic fungus Blastocladiella emersonii (PMID 2161899).
  - ATP + D-Fructose 6-phosphate => ADP + beta-D-Fructose 2,6-bisphosphate; pH 7.8, 30 °C; concentration(ATP) 0.007 M, Km(ATP) 0.00017 M, Km(D-Fructose 6-phosphate) 0.00012 M, concentration(D-Fructose 6-phosphate) 0.002 M
  - D-Fructose 6-phosphate + ATP => ADP + beta-D-Fructose 2,6-bisphosphate; inhibited by Glycerol 3-phosphate; rate law Inhibition; pH 7.8, 30 °C; concentration(D-Fructose 6-phosphate) 0.002 M, Ki(Glycerol 3-phosphate) 0.0006 M, concentration(ATP) 0.007 M, Km(ATP) 0.00017 M, Km(D-Fructose 6-phosphate) 0.00012 M
  - D-Fructose 6-phosphate + ATP => ADP + beta-D-Fructose 2,6-bisphosphate; inhibited by Glycerone phosphate; rate law Inhibition; pH 7.8, 30 °C; concentration(ATP) 0.007 M, Km(ATP) 0.00017 M, Ki(Glycerone phosphate) 0.0005 M, concentration(D-Fructose 6-phosphate) 0.002 M, Km(D-Fructose 6-phosphate) 0.00012 M
Bos taurus: 6-phosphofructo-2-kinase (EC 2.7.1.105), PFKFB2 (P26285). Source: Purification and characterization of myocardial fructose-6-phosphate,2-kinase and fructose-2,6-bisphosphate (PMID 2837472).
  - ATP + D-Fructose 6-phosphate => ADP + beta-D-Fructose 2,6-bisphosphate; tissue heart; pH 7.5, 30 °C; Km(D-Fructose 6-phosphate) 7.4e-05 ± 7e-06 M, Vmax 1.017e-06 ± 8.333e-08 katal g^-1, Km(ATP) 2.6e-07 ± 2e-08 M, concentration(D-Fructose 6-phosphate) 0 to 0.001 M, concentration(ATP) 0 to 0.005 M
  - ATP + D-Fructose 6-phosphate => ADP + beta-D-Fructose 2,6-bisphosphate; tissue heart; pH 7.5, 30 °C; Km(D-Fructose 6-phosphate) 6.7e-05 ± 7e-06 M, Km(ATP) 2.5e-07 ± 2e-08 M, concentration(D-Fructose 6-phosphate) 0 to 0.001 M, Vmax 2.917e-06 ± 2e-07 katal g^-1, concentration(ATP) 0 to 0.005 M
Rattus norvegicus: 6-phosphofructo-2-kinase (EC 2.7.1.105), Pfkfb1 (P07953). Source: Hepatic 6-phosphofructo-2-kinase/fructose-2,6-bisphosphatase: phosphate dependence and effects of other oxyanions (PMID 3024567).
  - D-Fructose 6-phosphate + ATP => beta-D-Fructose 2,6-bisphosphate + ADP; tissue liver; pH 7.5, 30 °C; concentration(ATP) 0.005 M, Km(D-Fructose 6-phosphate) 0.0009 M, concentration(D-Fructose 6-phosphate) 0 to 0.01 M, concentration(unknown compound) 0.04 mg/ml
  - ATP + D-Fructose 6-phosphate => beta-D-Fructose 2,6-bisphosphate + ADP; tissue liver; activated by Phosphate; pH 7.5, 30 °C; concentration(D-Fructose 6-phosphate) 0 to 0.01 M, concentration(unknown compound) 0.04 mg/ml, concentration(Phosphate) 0.005 M, Km(D-Fructose 6-phosphate) 2.2e-05 M, concentration(ATP) 0.005 M
  - D-Fructose 6-phosphate + ATP => ADP + beta-D-Fructose 2,6-bisphosphate; tissue liver; activated by Phosphate; pH 7.5, 30 °C; concentration(Phosphate) 0 to 0.005 M, concentration(ATP) 0.005 M, concentration(unknown compound) 0.024 mg/ml, Activation constant(Phosphate) 0.0002 M, concentration(D-Fructose 6-phosphate) 2e-05 M
  - ATP + D-Fructose 6-phosphate => beta-D-Fructose 2,6-bisphosphate + ADP; tissue liver; inhibited by Diphosphate; IC50(Pyrophosphate) 0.004 M, concentration(D-Fructose 6-phosphate) 2e-05 M, concentration(ATP) 0.005 M, concentration(Enzyme) 0.024 mg/ml, concentration(Pyrophosphate) 0 to 0.005 M
  - D-Fructose 6-phosphate + ATP => beta-D-Fructose 2,6-bisphosphate + ADP; tissue liver; inhibited by Periodate; concentration(Enzyme) 0.024 mg/ml, concentration(ATP) 0.005 M, concentration(Periodate) 0 to 0.005 M, concentration(D-Fructose 6-phosphate) 2e-05 M, IC50(Periodate) 3e-05 M
  - D-Fructose 6-phosphate + ATP => beta-D-Fructose 2,6-bisphosphate + ADP; tissue liver; activated by Arsenate; pH 7.5, 30 °C; concentration(D-Fructose 6-phosphate) 2e-05 M, concentration(Arsenate) 0 to 0.005 M, concentration(unknown compound) 0.024 mg/ml, Activation constant(Arsenate) 0.0002 M, concentration(ATP) 0.005 M
  - D-Fructose 6-phosphate + ATP => ADP + beta-D-Fructose 2,6-bisphosphate; tissue liver; activated by Phosphate, Arsenate; pH 7.5, 30 °C; Activation constant(Arsenate) 0.0003 M, concentration(Phosphate) 0.0003 M, concentration(ATP) 0.005 M, concentration(D-Fructose 6-phosphate) 2e-05 M, concentration(unknown compound) 0.024 mg/ml, concentration(Arsenate) 0 to 0.005 M
  - D-Fructose 6-phosphate + ATP => beta-D-Fructose 2,6-bisphosphate + ADP; tissue liver; inhibited by Sodium sulfate; rate law Competitive inhibition; pH 7.5, 30 °C; Km(D-Fructose 6-phosphate) 0.0022 M, concentration(unknown compound) 0.04 mg/ml, concentration(ATP) 0.005 M, concentration(Sodium sulfate) 0.005 M, concentration(D-Fructose 6-phosphate) 0 to 0.01 M
  - ATP + D-Fructose 6-phosphate => ADP + beta-D-Fructose 2,6-bisphosphate; tissue liver; inhibited by Sodium sulfate; rate law Competitive inhibition; pH 7.5, 30 °C; concentration(Sodium sulfate) 0.05 M, Km(D-Fructose 6-phosphate) 0.011 M, concentration(ATP) 0.005 M, concentration(D-Fructose 6-phosphate) 0 to 0.01 M, concentration(unknown compound) 0.04 mg/ml
  - ATP + D-Fructose 6-phosphate => ADP + beta-D-Fructose 2,6-bisphosphate; tissue liver; inhibited by Decavanadate; concentration(Decavanadate) 0 to 0.0005 M, concentration(ATP) 0.005 M, IC50(Decavanadate) 2.7e-05 M, concentration(Enzyme) 0.024 mg/ml, concentration(D-Fructose 6-phosphate) 0.0003 M
Rattus norvegicus: 6-phosphofructo-2-kinase (EC 2.7.1.105), Pfkfb1 (P07953). Source: Effect of sulfhydryl modification on the activities of rat liver 6-phosphofructo-2-kinase/fructose-2,6-bisphosphatase (PMID 6092364).
  - ATP + D-Fructose 6-phosphate => ADP + beta-D-Fructose 2,6-bisphosphate; tissue liver; cofactor Mg2+; Km(ATP) 0.0001 M, concentration(Mg2+) 0.01 M, concentration(ATP) 0 to 0.005 M, Ki(beta-D-Fructose 2,6-bisphosphate) 0.0002 M, Km(D-Fructose 6-phosphate) 0.001 M, Ki(ADP) 0.0006 M, concentration(D-Fructose 6-phosphate) 0 to 0.02 M
  - D-Fructose 6-phosphate + ATP => ADP + beta-D-Fructose 2,6-bisphosphate; tissue liver; activated by Phosphate; cofactor Mg2+; Km(D-Fructose 6-phosphate) 5e-05 M, concentration(Mg2+) 0.01 M, concentration(ATP) 0.005 M, concentration(D-Fructose 6-phosphate) 0 to 0.02 M, Activation constant(Phosphate) 0.0005 M, concentration(Phosphate) 0.005 M
  - ATP + D-Fructose 6-phosphate => ADP + beta-D-Fructose 2,6-bisphosphate; tissue liver; activated by Iodoacetamide; cofactor Mg2+; Ki(ADP) 0.0006 M, concentration(Iodoacetamide) 0.01 M, Km(ATP) 0.0001 M, Km(D-Fructose 6-phosphate) 0.01 M, concentration(ATP) 0 to 0.005 M, concentration(Mg2+) 0.01 M, Ki(beta-D-Fructose 2,6-bisphosphate) 0.002 M, concentration(D-Fructose 6-phosphate) 0 to 0.02 M
  - D-Fructose 6-phosphate + ATP => ADP + beta-D-Fructose 2,6-bisphosphate; tissue liver; activated by Phosphate, Iodoacetamide; cofactor Mg2+; Km(D-Fructose 6-phosphate) 0.001 M, Activation constant(Phosphate) 0.0005 M, concentration(Iodoacetamide) 0.01 M, concentration(Mg2+) 0.01 M, concentration(Phosphate) 0.005 M, concentration(ATP) 0.005 M, concentration(D-Fructose 6-phosphate) 0 to 0.02 M
Rattus norvegicus: 6-phosphofructo-2-kinase (EC 2.7.1.105), Pfkfb4 (P25114). Source: A switch in the kinase domain of rat testis 6-phosphofructo-2-kinase/fructose-2,6-bisphosphatase (PMID 10493801).
  - D-Fructose 6-phosphate + ATP => beta-D-Fructose 2,6-bisphosphate + ADP; tissue testis; rate law Michaelis-Menten; recombinant; pH 7.5, 30 °C; kcat 0.073 s^-1, concentration(D-Fructose 6-phosphate) 0 to 0.002 M, concentration(ATP) 0.005 M, kcat/Km(D-Fructose 6-phosphate) 1800 M^-1 s^-1, Km(D-Fructose 6-phosphate) 4e-05 M
  - ATP + D-Fructose 6-phosphate => beta-D-Fructose 2,6-bisphosphate + ADP; tissue testis; concentration(D-Fructose 6-phosphate) 0 to 0.015 M, Km(D-Fructose 6-phosphate) 0.0037 M, kcat 0.043 s^-1, concentration(ATP) 0.005 M, kcat/Km(D-Fructose 6-phosphate) 12 M^-1 s^-1
  - ATP + D-Fructose 6-phosphate => ADP + beta-D-Fructose 2,6-bisphosphate; tissue testis; Km(D-Fructose 6-phosphate) 0.0014 M, concentration(ATP) 0.005 M, kcat 0.083 s^-1, concentration(D-Fructose 6-phosphate) 0 to 0.005 M, kcat/Km(D-Fructose 6-phosphate) 59 M^-1 s^-1
  - ATP + D-Fructose 6-phosphate => beta-D-Fructose 2,6-bisphosphate + ADP; tissue testis; concentration(ATP) 0.005 M, concentration(D-Fructose 6-phosphate) 0 to 0.02 M, kcat 0.1 s^-1, Km(D-Fructose 6-phosphate) 0.028 M, kcat/Km(D-Fructose 6-phosphate) 3.6 M^-1 s^-1
  - D-Fructose 6-phosphate + ATP => beta-D-Fructose 2,6-bisphosphate + ADP; tissue testis; kcat/Km(D-Fructose 6-phosphate) 0.58 M^-1 s^-1, concentration(D-Fructose 6-phosphate) 0 to 0.02 M, concentration(ATP) 0.005 M, Km(D-Fructose 6-phosphate) 0.027 M, kcat 0.016 s^-1
  - ATP + D-Fructose 6-phosphate => ADP + beta-D-Fructose 2,6-bisphosphate; tissue testis; inhibited by Succinate; rate law Inhibition; recombinant; pH 7.5, 30 °C; Ki(Succinate) 2.5e-05 M, concentration(ATP) 0.001 M, concentration(D-Fructose 6-phosphate) 0.001 M
  - ATP + D-Fructose 6-phosphate => beta-D-Fructose 2,6-bisphosphate + ADP; tissue testis; rate law Michaelis-Menten; recombinant; pH 7.5, 30 °C; concentration(ATP) 0 to 0.005 M, kcat/Km(ATP) 730 M^-1 s^-1, concentration(D-Fructose 6-phosphate) 0.002 M, Km(ATP) 0.0001 M, kcat 0.073 s^-1
  - ATP + D-Fructose 6-phosphate => beta-D-Fructose 2,6-bisphosphate + ADP; tissue testis; kcat/Km(ATP) 43 M^-1 s^-1, Km(ATP) 0.001 M, concentration(D-Fructose 6-phosphate) 0.015 M, concentration(ATP) 0 to 0.005 M, kcat 0.043 s^-1
  - ATP + D-Fructose 6-phosphate => beta-D-Fructose 2,6-bisphosphate + ADP; tissue testis; kcat/Km(ATP) 55 M^-1 s^-1, Km(ATP) 0.0015 M, concentration(ATP) 0 to 0.005 M, kcat 0.083 s^-1, concentration(D-Fructose 6-phosphate) 0.005 M
  - ATP + D-Fructose 6-phosphate => ADP + beta-D-Fructose 2,6-bisphosphate; tissue testis; kcat/Km(ATP) 130 M^-1 s^-1, concentration(ATP) 0 to 0.005 M, kcat 0.1 s^-1, concentration(D-Fructose 6-phosphate) 0.02 M, Km(ATP) 0.0008 M
  - D-Fructose 6-phosphate + ATP => ADP + beta-D-Fructose 2,6-bisphosphate; tissue testis; kcat/Km(ATP) 6.8 M^-1 s^-1, Km(ATP) 0.0023 M, kcat 0.016 s^-1, concentration(ATP) 0 to 0.005 M, concentration(D-Fructose 6-phosphate) 0.02 M